Ganglio sphingolipid metabolism
Homo sapiens pathway, WikiPathways WP1423
Classified as: sphingolipid metabolic pathway; sphingolipid biosynthetic pathway; ganglioside metabolic pathway

Sphingolipids are metabolites used to make cell-cell and cell-substratum interactions possible. This pathway describes how they are synthesized.

How the pathway is wired (the order is not curated; it follows the arrows of the diagram):
1. LacCer -> GM3 (catalysed by ST3GAL5)
2. LacCer -> GA2 (catalysed by B4GALNT1)
3. GM3 -> GD3 (catalysed by ST8Sia1)
4. GM3 -> GM2 (catalysed by B4GALNT1)
5. GD3 -> O-Acetylated GD3 (catalysed by O-AcetylT (SLC33A1))
6. GD3 -> GT3 (catalysed by (ST8SIA3, ST8SIA5))
7. GD3 -> GD2 (catalysed by B4GALNT1)
8. GT3 -> O-Acetylated GT3 (catalysed by SLC33A1)
9. GT3 -> GT2 (catalysed by B4GALNT1)
10. GT2 -> GT1c (catalysed by B3GALT4)
11. GT1c -> GQ1c (catalysed by (ST3GAL1, ST3GAL2))
12. GQ1c -> GP1c (catalysed by ST8SIA5)
13. GD2 -> GD1b (catalysed by B3GALT4)
14. GD1b -> Fuc-GD1b (catalysed by FUT1; Rhea 48325)
15. GD1b -> Gal-GD1b (catalysed by A3GALT2)
16. GD1b -> GT1b (catalysed by (ST3GAL1, ST3GAL2))
17. GT1b -> GQ1bA (catalysed by ST8SIA5)
18. GT1b -> GQ1bA (catalysed by ST6GALNAC6)
19. GM2 -> GM1a (catalysed by B3GALT4)
20. GM1a -> GalNAc-GM1 (catalysed by B4GALNT1)
21. GM1a -> GD1aA (catalysed by ST6GALNAC6)
22. GM1a -> Fuc-GM1 (catalysed by FUT1; Rhea 48293)
23. GM1a -> GD1a (catalysed by (ST3GAL2, ST3GAL1))
24. GD1a -> GalNAc-GD1a (catalysed by B4GALNT1)
25. GD1a -> GT1a (catalysed by (ST8SIA5, ST8SIA1))
26. GD1a -> GT1aA (catalysed by ST6GALNAC6)
27. GT1aA -> GQ1bA (catalysed by ST8SIA5)
28. GA2 -> GA1 (catalysed by B3GALT4)
29. GA1 -> GM1b (catalysed by (ST3GAL1, ST3GAL2))
30. GM1b -> GD1A (catalysed by ST6GALNAC6)
31. GM1b -> GalNAc-GM1b (catalysed by B4GALNT1)
32. GM1b -> GD1c (catalysed by ST8SIA5)
33. GD1A -> GT1aA (catalysed by ST3GAL5)
34. GalNAc-GM1b -> Gal-GlcNAc-GM1b (catalysed by B3GAL (B3GALT1))

Members (13): B3GALT4, B4GALNT1, ST6GALNAC6, SLC33A1, FUT1, ST8SIA5, A3GALT2, ST3GAL2, ST3GAL5, ST8SIA3, ST3GAL1, B3GALT1, ST8SIA1

Compounds: Fuc-GM1, Fuc-GD1b, O-Acetylated GD3, GT1aA, GalNAc-GD1a, GQ1bA, Gal-GD1b, GalNAc-GM1, Gal-GlcNAc-GM1b, GD1aA, GalNAc-GM1b, GD1A, O-Acetylated GT3, GT2, GD3, GA2, GM1a, GD1a, GM3, GM1b, GQ1c, GT1b, GP1c, GA1, GM2, GD1b, GT1a, LacCer, GD2, GT1c, GD1c, GT3

Notes on components:
- SLC33A1: "O-AcetylT" originally
- ST3GAL5: 2.4.99.9, "GM3 Synthase" originally
References:
- Merrill AH Jr (2011) Sphingolipid and glycosphingolipid metabolic pathways in the era of sphingolipidomics. Chem Rev. PMID 21942574